Text mining of the figure suggests these Homo sapiens genes: CYP17A1, SULT2A1, HSD3B2, CYP11B1, HSD11B2

Caption: Schematic of androgen synthesis, highlighting the steroids of the 11-oxygenated pathway (bold). Abbreviations: 17OH-Preg, 17α-hydroxypregnenolone; CYP17A1, cytochrome P450 17α-hydroxylase/17,20-lyase; CYPB5A, cytochrome b5; DHEA, dehydroepiandrosterone; SULT2A1, sulfotransferase family 2A member 1; DHEAS, dehydroepiandrosterone sulfate; HSD17B5, 17β-hydroxysteroid dehydrogenase type 5; HSD3B2, 3β-hydroxysteroid dehydrogenase; CYP11B1, cytochrome P450 11β-hydroxylase; HSD11B2, 11β/ hydroxysteroid dehydrogenase type 2; 11OHA, 11β-hydroxyandrostenedione; 11OHT, 11β hydroxytestosterone; 11KA, 11ketoandrostenedione; 11KT, 11ketotestosterone.
Paper: 11-Oxygenated C19 Steroids Do Not Distinguish the Hyperandrogenic Phenotype of PCOS Daughters from Girls with Obesity. Laura C Torchen, et al. J Clin Endocrinol Metab. 2020 Nov;105(11):e3903-e3909. PMC7500474, F1
Pathway figure: 11-Oxygenated C19 Steroids Do Not Distinguish the Hyperandrogenic Phenotype of PCOS Daughters from Girls with Obesity
